Organism: Homo sapiens
Source: UniProt tissue, tissue

Members (3):
- ANO10, PLD3, SERAC1

Category: Occipital cortices